A biochemical reaction

[Equation]
L-Alanine + Oxaloacetate <=> Pyruvate + L-Aspartate

[Compounds]
- Pyruvate (C00022, C3H4O3)
- Oxaloacetate (C00036, C4H4O5)
- L-Alanine (C00041, C3H7NO2)
- L-Aspartate (C00049, C4H7NO4)

[Substrate-product pairs]
- Oxaloacetate / L-Aspartate (RC00006)
- Pyruvate / L-Alanine (RC00008)

[Pathways]
- Alanine, aspartate and glutamate metabolism (map00250)
- Metabolic pathways (map01100)
- 2-Oxocarboxylic acid metabolism (map01210)

Name of this reaction: L-alanine:oxaloacetate aminotransferase
KEGG reaction R00400

[Enzymes]
- alanine---oxo-acid transaminase (EC 2.6.1.12)
